Paper: PMC2518408
Pathway figure: Human Glycinamide Ribonucleotide Transformylase: Active Site Mutants as Mechanistic Probes
